Pathway: XMP biosynthesis via salvage pathway
Organism: Clostridium novyi (strain NT)

Class: Purine metabolism

Sub-pathway: XMP from xanthine
Step 1 of 1: Xanthine phosphoribosyltransferase, gene xpt (NT01CX_0402), UniProt A0Q2P2, EC 2.4.2.22
  XMP + diphosphate = xanthine + 5-phospho-alpha-D-ribose 1-diphosphate [RHEA:10800]
  Location: Cytoplasm
  Evidence for the pathway: by sequence model
